Pathway: AMP biosynthesis via salvage pathway
Organism: Pseudomonas fluorescens (strain SBW25)

Class: Purine metabolism

Sub-pathway: AMP from ADP
Step 1 of 1: Adenylate kinase, gene adk (PFLU_1240), UniProt C3KEC6, EC 2.7.4.3
  AMP + ATP = 2 ADP [RHEA:12973]
  Location: Cytoplasm
  Function: Catalyzes the reversible transfer of the terminal phosphate group between ATP and AMP. Plays an important role in cellular energy homeostasis and in adenine nucleotide metabolism.
  Evidence for the pathway: by sequence model

Sub-pathway: AMP from adenine
Step 1 of 1: Adenine phosphoribosyltransferase, gene apt (PFLU_4571), UniProt C3K148, EC 2.4.2.7
  AMP + diphosphate = 5-phospho-alpha-D-ribose 1-diphosphate + adenine [RHEA:16609]
  Location: Cytoplasm
  Evidence for the pathway: by sequence model
